Reaction: PMF (MNXM01) [side 1] + K(+) (MNXM95) [side 1] = PMF (MNXM01) [side 2] + K(+) (MNXM95) [side 2]
Mass and charge balanced. Transport between compartments.

The same reaction in each source database:
- BiGG: H+ [cytosol] + Potassium [cytosol] = H+ [periplasm] + Potassium [periplasm]
- BiGG: H+ [cytosol] + Potassium [cytosol] = H+ [extracellular] + Potassium [extracellular]
- MetaCyc: H+ [outside] + K+ [outside] => H+ [inside] + K+ [inside]
- Rhea: K(+)(in) + H(+)(in) = K(+)(out) + H(+)(out)
- SABIO-RK: K+ [inside] + H+ [inside] <=> K+ [outside] + H+ [outside]
- ModelSEED: H+ [outside] + K+ [outside] = H+ [inside] + K+ [inside]
- ModelSEED: H+ [inside] + K+ [inside] = H+ [outside] + K+ [outside]

Names: Potassium transport in via proton symport (periplasm); Potassium reversible transport via proton symport; K+:proton symport; 14626; TRANS-RXN-3.ce; TRANS-RXN-3.cd; TRANS-RXN-3.cp; potassium irreversible transport via proton symporter; potassium reversible transport via proton symport; potassium transport in via proton symport
EC numbers: 2.A.37.-.-
Source identifiers: BiGG Kt2pp, BiGG Kt2r, MetaCyc TRANS-RXN-3, Rhea 28490, SABIO-RK 14626#1, ModelSEED rxn05595, ModelSEED rxn08769, ModelSEED rxn38724
MetaNetX MNXR100951
